Pathway figure: PARP-1-dependent RND1 transcription induced by topoisomerase I cleavage complexes confers cellular resistance to camptothecin
Paper: PARP-1-dependent RND1 transcription induced by topoisomerase I cleavage complexes confers cellular resistance to camptothecin. Laetitia Mouly, et al. Cell Death Dis. 2018 Sep;9(9):931. PMC6135836, F8

Caption: CPT stabilizes TOP1cc, which in turn induce DSBs and apoptosis [1]. TOP1cc also activates a PARP-1-RND1 pathway that counteracts the induction of apoptosis [2]. DNA-PK-dependent DSB signaling prevents RND1 induction, possibly by promoting TOP1cc removal, [3].
